alk (ZFIN:ZDB-GENE-031027-1)
GO-CAM causal activity model. Organism: Danio rerio.

Annotated activities:
- alk acts causally upstream of or within regulation of neuron differentiation [mutant phenotype: PMID 23667670]
- alk acts causally upstream of or within protein N-linked glycosylation [sequence similarity: PMID 14961282]
- alk acts causally upstream of or within nervous system development [sequence similarity: PMID 14961282]
- alk has transmembrane receptor protein tyrosine kinase activity [sequence similarity: PMID 14961282]
Other statements:
- alk (located in membrane) [sequence similarity: PMID 14961282]